E230001N04Rik, Klf4 mouse PMID:35393517
Organism: Mus musculus
Type: Gene Ontology causal activity model

Activities:
1. activity of E230001N04Rik [mutant phenotype: PMID 36662856]
   occurs in: embryo [PMID 36662856]
   is causally upstream of or within stem cell differentiation [mutant phenotype: PMID 36662856]
2. activity of E230001N04Rik [mutant phenotype: PMID 36662856]
   occurs in: embryo [PMID 36662856]
   is causally upstream of or within DNA damage response [mutant phenotype: PMID 36662856]
3. activity of E230001N04Rik [direct assay: PMID 36662856]
   occurs in: embryo [PMID 36662856]
4. protein binding, enabled by E230001N04Rik [physical interaction: PMID 36662856]
   is causally upstream of or within maintenance of protein location in cell [mutant phenotype: PMID 36662856]
5. protein binding, enabled by E230001N04Rik [physical interaction: PMID 36662856]
   is causally upstream of or within regulation of transcription by RNA polymerase II [mutant phenotype: PMID 36662856]
6. protein binding, enabled by E230001N04Rik [physical interaction: PMID 36662856]
7. lncRNA binding, enabled by Klf4 [physical interaction: PMID 36662856]

Gene products: E230001N04Rik, Klf4